DNA methylation pathways and their crosstalk with histone methylation
DNA methylation pathways and their crosstalk with histone methylation. Jiamu Du, et al. Nat Rev Mol Cell Biol. ;16(9):519-532. PMC4672940, F1

a | A cartoon model of the life cycle of Neurospora crassa. Neurospora grows from a single haploid spore into a multinucleated branched thread called mycelium. This vegetative stage continues as the mycelium expands and can originate new mycelia as colonies bud off and disperse (conidium stage). This cycle is asexual and continues until two colonies of opposite mating types (A and a) interact and give rise to a fruiting body. The fusion of the two haploid spores gives rise to a dikaryon that then proliferates within the fruiting body. After premeiotic DNA synthesis, nuclei of the opposite mating type fuse, and meiosis is initiated. Each of the meiotic spores then undergoes mitosis to give rise to an octad of haploid spores. This series of events constitutes the sexual cycle. b | A schematic representation of the unidirectional pathway from H3K9me3 to DNA methylation in N. crassa. The DCDC complex associates with H3K9 methyltransferase DIM-5 and targets it to certain chromatin loci to create the H3K9me3 mark. Once the H3K9me3 is established, the heterochromatin protein 1 (HP1) can specifically recognize the H3K9me3 mark to facilitate targeting of the associated DNA methyltransferase DIM-2 to methylate DNA at the same sites.

Text mining of the figure suggests these Homo sapiens genes: CBX5, TXNL4B, ME3
